Pathway figure: Koetjapic acid molecular mechanism in curbing carcinogenesis
Paper: Koetjapic acid: unveiling its potential as a saviour in the realm of biological and medicinal properties, with a focus on anticancer mechanism of action. Muhammad Armaghan, et al. Eur J Med Res. 2024;29(NA). PMC10848377, F2
Text mining of the figure suggests these Homo sapiens genes: BCL2, BAX, JAK2, SMAD3, SMAD2, SMAD4

Caption: Koetjapic acid molecular mechanism in curbing carcinogenesis. KA promotes the signalling through the cell’s apoptotic pathways in cancer cells by promoting the activity of BAX, BAK, and Caspase 3. It also inhibits the VEGF signalling pathway and targets angiogenesis. KA koetjapic acid, PIP3 phosphatidylinositol (3,4,5)-trisphosphate, PKB protein kinase B, PKC protein kinase C, SMAD suppressor of mothers against decapentaplegic, TGF transforming growth factor, VEGF vascular endothelial growth factors
